Aminoacyl-tRNA biosynthesis in Crypthecodinium cohnii
Subsystem of Berzins2022 - Crypthecodinium cohnii medium scale model (BioModels MODEL2112300001), a genome-scale metabolic model of Crypthecodinium cohnii. It holds 14 reactions.

- ATP + L-Glutamate + tRNA(Gln) <=> Diphosphate + AMP + L-Glutamyl-tRNA(Gln) in the cytoplasm. Glutamyl-tRNA synthetase (Gln) (EC 6.1.1.24), no gene assigned. Rhea 18400; KEGG R03651. Included by getKEGGModelForOrganism (using HMMs)
- ATP + L-Tyrosine + tRNA(Tyr) => AMP + Diphosphate + L-Tyrosyl-tRNA(Tyr) in the mitochondrion. Tyrosyl tRNA synthetase  mitochondrial (EC 6.1.1.1), no gene assigned. Rhea 10223; KEGG R02918. Included by getKEGGModelForOrganism (using HMMs)
- ATP + L-Arginine + tRNA(Arg) => AMP + L-Arginyl-tRNA(Arg) + Diphosphate in the mitochondrion. Arginyl tRNA synthetase  mitochondrial (EC 6.1.1.19), no gene assigned. Rhea 20304; KEGG R03646. Included by getKEGGModelForOrganism (using HMMs)
- ATP + L-Asparagine + tRNA(Asn) => AMP + L-Asparaginyl-tRNA(Asn) + Diphosphate in the mitochondrion. Asparaginyl tRNA synthetase  miotchondrial (EC 6.1.1.22), no gene assigned. Rhea 11183; KEGG R03648. Included by getKEGGModelForOrganism (using HMMs)
- ATP + L-Histidine + tRNA(His) => AMP + Diphosphate + L-Histidyl-tRNA(His) in the mitochondrion. Histidyl tRNA synthetase  mitochondrial (EC 6.1.1.21), no gene assigned. Rhea 17316; KEGG R03655. Included by getKEGGModelForOrganism (using HMMs)
- ATP + L-Isoleucine + tRNA(Ile) => AMP + Diphosphate + L-Isoleucyl-tRNA(Ile) in the mitochondrion. Isoleucyl tRNA synthetase  mitochondrial (EC 6.1.1.5), no gene assigned. Rhea 11063; KEGG R03656. Included by getKEGGModelForOrganism (using HMMs)
- ATP + L-Lysine + tRNA(Lys) => AMP + Diphosphate + L-Lysyl-tRNA in the mitochondrion. Lysyl tRNA synthetase  mitochondrial (EC 6.1.1.6), no gene assigned. Rhea 20795; KEGG R03658. Included by getKEGGModelForOrganism (using HMMs)
- ATP + L-Methionine + tRNA(Met) => AMP + Diphosphate + L-Methionyl-tRNA in the mitochondrion. Methionyl tRNA synthetase  mitochondrial (EC 6.1.1.10), no gene assigned. Rhea 13484; KEGG R03659. Included by getKEGGModelForOrganism (using HMMs)
- ATP + L-Phenylalanine + tRNA(Phe) => AMP + Diphosphate + L-Phenylalanyl-tRNA(Phe) in the mitochondrion. Phenylalanyl tRNA synthetase  mitochondrial (EC 6.1.1.20), no gene assigned. Rhea 19416; KEGG R03660. Included by getKEGGModelForOrganism (using HMMs)
- ATP + L-Threonine + tRNA(Thr) => AMP + Diphosphate + L-Threonyl-tRNA(Thr) in the mitochondrion. Threonyl tRNA synthetase  mitochondrial (EC 6.1.1.3), no gene assigned. Rhea 24627; KEGG R03663. Included by getKEGGModelForOrganism (using HMMs)
- ATP + L-Tryptophan + tRNA(Trp) => AMP + Diphosphate + L-Tryptophanyl-tRNA(Trp) in the mitochondrion. Tryptophanyl tRNA synthetase  mitochondrial (EC 6.1.1.2), no gene assigned. Rhea 24083; KEGG R03664. Included by getKEGGModelForOrganism (using HMMs)
- ATP + L-Valine + tRNA(Val) => AMP + Diphosphate + L-Valyl-tRNA(Val) in the mitochondrion. Valyl tRNA synthetase  mitochondrial (EC 6.1.1.9), no gene assigned. Rhea 10707; KEGG R03665. Included by getKEGGModelForOrganism (using HMMs)
- ATP + L-Glutamate + tRNA(Glu) <=> AMP + Diphosphate + L-Glutamyl-tRNA(Glu) in the mitochondrion. Glutamyl tRNA synthetase  mitochondrial (EC 6.1.1.17, 6.1.1.24), no gene assigned. Rhea 23543; KEGG R05578. Included by getKEGGModelForOrganism (using HMMs)
- ATP + L-Cysteine + tRNA(Cys) => Diphosphate + AMP + L-Cysteinyl-tRNA(Cys) in the cytoplasm. Cysteinyl-tRNA synthetase (EC 6.1.1.16), no gene assigned. Rhea 17776; KEGG R03650. Included by getKEGGModelForOrganism (using HMMs)